# Neonatal adrenoleukodystrophy
KEGG disease H00177
Category: Inherited metabolic disorder, Peroxisomal disease

The neonatal form of adrenoleukodystrophy (NALD) and Infantile Refsum disease (IRD) are milder form of Zellweger syndrome spectrum (ZSS) disorders. They are caused by defects in one of PEX genes, which encode proteins involved in peroxisome assembly and proliferation. The clinical course of patients with the NALD and IRD presentation is variable and may include developmental delay, hypotonia, liver dysfunction, sensorineural hearing loss, retinal dystrophy and vision impairment.

Genes
  (PBD1B) PEX1 (peroxisomal biogenesis factor 1)
  (PBD2B) PEX5 (peroxisomal biogenesis factor 5)
  (PBD3B) PEX12 (peroxisomal biogenesis factor 12)
  (PBD4B) PEX6 (peroxisomal biogenesis factor 6)
  (PBD5B) PEX2 (peroxisomal biogenesis factor 2)
  (PBD6B) PEX10 (peroxisomal biogenesis factor 10)
  (PBD7B) PEX26 (peroxisomal biogenesis factor 26)
  (PBD8B) PEX16 (peroxisomal biogenesis factor 16)
  (PBD9B) PEX7 (peroxisomal biogenesis factor 7)
  (PBD10B) PEX3 (peroxisomal biogenesis factor 3)
  (PBD11B) PEX13 (peroxisomal biogenesis factor 13)
  (PBD14B) PEX11B (peroxisomal biogenesis factor 11 beta)

Pathways
  Peroxisome (hsa04146)

Parent group
  Peroxisome biogenesis disorder

Subgroups
  Infantile Refsum disease

Classification
  Human diseases in ICD-11 classification > 05 Endocrine, nutritional or metabolic diseases > Endocrine diseases > Disorders of the adrenal glands or adrenal hormone system > 5A74  Adrenocortical insufficiency
  Human diseases in ICD-11 classification > 05 Endocrine, nutritional or metabolic diseases > Metabolic disorders > Inborn errors of metabolism > 5C57  Peroxisomal diseases

Comment
  For Refsum disease, see [DS:H00075]

Cross-references
  ICD-11: 5A74.Y 5C57.0
  MeSH: D018901 D052919
  OMIM: 601539 202370 266510 614863 614867 614871 614873 614877 614879 617370 614885 614920

References
  Waterham HR and Ebberink MS. Genetics and molecular basis of human peroxisome biogenesis disorders. Biochim Biophys Acta 1822:1430-41 (2012) doi:10.1016/j.bbadis.2012.04.006
  Walter C et al. Disorders of peroxisome biogenesis due to mutations in PEX1: phenotypes and PEX1 protein levels. Am J Hum Genet 69:35-48 (2001) PMID:11389485 [PEX1]
  Dodt G et al. Mutations in the PTS1 receptor gene, PXR1, define complementation group 2 of the peroxisome biogenesis disorders. Nat Genet 9:115-25 (1995) PMID:7719337 [PEX5]
  Gootjes J et al. Novel mutations in the PEX12 gene of patients with a peroxisome biogenesis disorder. Eur J Hum Genet 12:115-20 (2004) PMID:14571262 [PEX12]
  Falkenberg KD et al. Allelic Expression Imbalance Promoting a Mutant PEX6 Allele Causes Zellweger Spectrum Disorder. Am J Hum Genet 101:965-976 (2017) PMID:29220678 [PEX6]
  Mignarri A et al. Zellweger Spectrum Disorder with Mild Phenotype Caused by PEX2 Gene Mutations. JIMD Rep 6:43-6 (2012) PMID:23430938 [PEX2]
  Blomqvist M et al. Identification of a novel mutation in PEX10 in a patient with attenuated Zellweger spectrum disorder: a case report. J Med Case Rep 11:218 (2017) PMID:28784167 [PEX10]
  Matsumoto N et al. Mutations in novel peroxin gene PEX26 that cause peroxisome-biogenesis disorders of complementation group 8 provide a genotype-phenotype correlation. Am J Hum Genet 73:233-46 (2003) PMID:12851857 [PEX26]
  Ebberink MS et al. Identification of an unusual variant peroxisome biogenesis disorder caused by mutations in the PEX16 gene. J Med Genet 47:608-15 (2010) PMID:20647552 [PEX16]
  van den Brink DM et al. Identification of PEX7 as the second gene involved in Refsum disease. Am J Hum Genet 72:471-7 (2003) PMID:12522768 [PEX7]
  Maxit C et al. Novel PEX3 Gene Mutations Resulting in a Moderate Zellweger Spectrum Disorder. JIMD Rep 34:71-75 (2017) PMID:27557811 [PEX3]
  Shimozawa N et al. Peroxisome biogenesis disorders: identification of a new complementation group distinct from peroxisome-deficient CHO mutants and not complemented by human PEX  13. Biochem Biophys Res Commun 243:368-71 (1998) PMID:9480815 [PEX13]
  Ebberink MS et al. A novel defect of peroxisome division due to a homozygous non-sense mutation in the PEX11beta gene. J Med Genet 49:307-13 (2012) PMID:22581968 [PEX11B]
